The Pro-apoptotic Bcl-2-Family Protein Bim (Bim) Family (TC 8.A.69)
============================================================

Transporter Classification Database family. Class 8: Accessory Factors Involved in Transport; subclass 8.A: Auxiliary transport proteins. Superfamily: Bcl-2 Superfamily.

The pro-apoptotic Bcl-2-family protein Bim belongs to the BH3-only proteins known as initiators of apoptosis. Bim is constitutively inserted in the outer mitochondrial membrane via a C-terminal transmembrane anchor from where it can activate the effector of cytochrome c-release, Bax (Frank et al. 2015). Interactions of Bim with Tom70, Tom20 and more weakly with Tom40, all components of the Translocase of the Outer Membrane (TOM; TC# 3.A.8) have been documented. Protein receptors may be involved in the import process. In isolated yeast mitochondria, lack of Tom70 or the TOM-components Tom20 or Tom22 did not affect the import of Bim into the outer mitochondrial membrane. In yeast, expression of Bim can sensitize the cells to Bax-dependent killing, but the physiological role of the Bim-TOM-interaction remains unclear.